Two-signal hypothesis of pollen-induced allergic inflammation
Innate responses to pollen allergens. Koa Hosoki, et al. Curr Opin Allergy Clin Immunol. ;15(1):79-88. PMC4361229, FIGURE 1

Two-signal hypothesis of pollen-induced allergic inflammation. ROS generated by the pollen NADPH oxidases causes GSSG or 4-HNE production and DNA damage. GSSG, 4-HNE, and DNA damage induce the production of interleukin-8, a proinflammatory cytokine that attracts and activates neutrophils. Activated neutrophils also generate ROS. Pollen NADPH oxidase-mediated oxidative stress induces mitochondrial ROS generation. These ROS mediated by innate signaling pathways ‘signal 1’ promote the allergic inflammation ‘signal 2’, the classical allergic inflammation pathway. APC, antigen-presenting cell; 4-HNE, 4-hydroxynonenal; GSSG, oxidized glutathione; ROS, reactive oxygen species; SOD, superoxide dismutase.

Automatic matches of the figure's words to Homo sapiens gene names (unchecked): SOD1, SOD3, CXCL8, SOD2, APC
